perfluorooctane sulfonic acid (part 30 of 39)
Mus musculus, Comparative Toxicogenomics Database, MeSH C076994

- [perfluorooctane sulfonic acid co-treated with Pectins] results in decreased expression of SGF29 mRNA (PMID 36331819)
- [perfluorooctane sulfonic acid co-treated with Cellulose] results in increased expression of SGK1 mRNA (PMID 36331819)
- [perfluorooctane sulfonic acid co-treated with Cellulose] results in decreased expression of SGMS2 mRNA (PMID 36331819)
- [perfluorooctane sulfonic acid co-treated with Inulin] results in decreased expression of SGMS2 mRNA (PMID 36331819)
- [perfluorooctane sulfonic acid co-treated with Cellulose] results in increased expression of SGPL1 mRNA (PMID 36331819)
- [perfluorooctane sulfonic acid co-treated with Inulin] results in increased expression of SGPL1 mRNA (PMID 36331819)
- [perfluorooctane sulfonic acid co-treated with Cellulose] results in decreased expression of SGPP1 mRNA (PMID 36331819)
- [perfluorooctane sulfonic acid co-treated with Inulin] results in decreased expression of SGPP2 mRNA (PMID 36331819)
- [perfluorooctane sulfonic acid co-treated with Pectins] results in decreased expression of SGPP2 mRNA (PMID 36331819)
- [perfluorooctane sulfonic acid co-treated with Cellulose] results in decreased expression of SGSM1 mRNA (PMID 36331819)
- [perfluorooctane sulfonic acid co-treated with Cellulose] results in decreased expression of SGTB mRNA (PMID 36331819)
- [perfluorooctane sulfonic acid co-treated with Cellulose] results in decreased expression of SH2B1 mRNA (PMID 36331819)
- [perfluorooctane sulfonic acid co-treated with Cellulose] results in increased expression of SH2B3 mRNA (PMID 36331819)
- [perfluorooctane sulfonic acid co-treated with Inulin] results in increased expression of SH2B3 mRNA (PMID 36331819)
- [perfluorooctane sulfonic acid co-treated with Pectins] results in increased expression of SH2B3 mRNA (PMID 36331819)
- [perfluorooctane sulfonic acid co-treated with Cellulose] results in increased expression of SH2D3C mRNA (PMID 36331819)
- [perfluorooctane sulfonic acid co-treated with Inulin] results in increased expression of SH2D3C mRNA (PMID 36331819)
- [perfluorooctane sulfonic acid co-treated with Cellulose] results in increased expression of SH2D4A mRNA (PMID 36331819)
- [perfluorooctane sulfonic acid co-treated with Pectins] results in increased expression of SH2D4A mRNA (PMID 36331819)
- [perfluorooctane sulfonic acid co-treated with Cellulose] results in increased expression of SH3BGRL2 mRNA (PMID 36331819)
- [perfluorooctane sulfonic acid co-treated with Inulin] results in increased expression of SH3BGRL2 mRNA (PMID 36331819)
- [perfluorooctane sulfonic acid co-treated with Pectins] results in increased expression of SH3BGRL2 mRNA (PMID 36331819)
- [perfluorooctane sulfonic acid co-treated with Cellulose] results in increased expression of SH3BP2 mRNA (PMID 36331819)
- [perfluorooctane sulfonic acid co-treated with Inulin] results in increased expression of SH3BP2 mRNA (PMID 36331819)
- [perfluorooctane sulfonic acid co-treated with Pectins] results in increased expression of SH3BP4 mRNA (PMID 36331819)
- [perfluorooctane sulfonic acid co-treated with Inulin] results in increased expression of SH3D21 mRNA (PMID 36331819)
- [perfluorooctane sulfonic acid co-treated with Pectins] results in increased expression of SH3D21 mRNA (PMID 36331819)
- [perfluorooctane sulfonic acid co-treated with Pectins] results in increased expression of SH3GLB1 mRNA (PMID 36331819)
- [perfluorooctane sulfonic acid co-treated with Inulin] results in increased expression of SH3GLB2 mRNA (PMID 36331819)
- [perfluorooctane sulfonic acid co-treated with Cellulose] results in decreased expression of SH3PXD2A mRNA (PMID 36331819)
- [perfluorooctane sulfonic acid co-treated with Pectins] results in decreased expression of SH3PXD2A mRNA (PMID 36331819)
- [perfluorooctane sulfonic acid co-treated with Cellulose] results in increased expression of SH3PXD2B mRNA (PMID 36331819)
- [perfluorooctane sulfonic acid co-treated with Pectins] results in decreased expression of SHANK2 mRNA (PMID 36331819)
- [perfluorooctane sulfonic acid co-treated with Cellulose] results in decreased expression of SHB mRNA (PMID 36331819)
- [perfluorooctane sulfonic acid co-treated with Inulin] results in decreased expression of SHC1 mRNA (PMID 36331819)
- [perfluorooctane sulfonic acid co-treated with Cellulose] results in increased expression of SHC2 mRNA (PMID 36331819)
- [perfluorooctane sulfonic acid co-treated with Pectins] results in decreased expression of SHISA5 mRNA (PMID 36331819)
- [perfluorooctane sulfonic acid co-treated with Cellulose] results in decreased expression of SHLD2 mRNA (PMID 36331819)
- [perfluorooctane sulfonic acid co-treated with Inulin] results in decreased expression of SHLD2 mRNA (PMID 36331819)
- [perfluorooctane sulfonic acid co-treated with Pectins] results in decreased expression of SHLD2 mRNA (PMID 36331819)
- [perfluorooctane sulfonic acid co-treated with Cellulose] results in decreased expression of SHMT1 mRNA (PMID 36331819)
- [perfluorooctane sulfonic acid co-treated with Pectins] results in decreased expression of SHMT1 mRNA (PMID 36331819)
- [perfluorooctane sulfonic acid co-treated with Cellulose] results in increased expression of SHMT2 mRNA (PMID 36331819)
- [perfluorooctane sulfonic acid co-treated with Cellulose] results in increased expression of SHPK mRNA (PMID 36331819)
- [perfluorooctane sulfonic acid co-treated with Inulin] results in increased expression of SHPK mRNA (PMID 36331819)
- [perfluorooctane sulfonic acid co-treated with Pectins] results in increased expression of SHPK mRNA (PMID 36331819)
- [perfluorooctane sulfonic acid co-treated with Cellulose] results in decreased expression of SHPRH mRNA (PMID 36331819)
- [perfluorooctane sulfonic acid co-treated with Pectins] results in decreased expression of SHPRH mRNA (PMID 36331819)
- [perfluorooctane sulfonic acid co-treated with Cellulose] results in increased expression of SHQ1 mRNA (PMID 36331819)
- [perfluorooctane sulfonic acid co-treated with Cellulose] results in increased expression of SHROOM1 mRNA (PMID 36331819)
- [perfluorooctane sulfonic acid co-treated with Inulin] results in increased expression of SHROOM1 mRNA (PMID 36331819)
- [perfluorooctane sulfonic acid co-treated with Cellulose] results in decreased expression of SHROOM2 mRNA (PMID 36331819)
- [perfluorooctane sulfonic acid co-treated with Inulin] results in decreased expression of SHROOM2 mRNA (PMID 36331819)
- [perfluorooctane sulfonic acid co-treated with Pectins] results in decreased expression of SHROOM2 mRNA (PMID 36331819)
- [perfluorooctane sulfonic acid co-treated with Cellulose] results in decreased expression of SHTN1 mRNA (PMID 36331819)
- [perfluorooctane sulfonic acid co-treated with Pectins] results in decreased expression of SHTN1 mRNA (PMID 36331819)
- [perfluorooctane sulfonic acid co-treated with Cellulose] results in increased expression of SIAE mRNA (PMID 36331819)
- [perfluorooctane sulfonic acid co-treated with Pectins] results in increased expression of SIAE mRNA (PMID 36331819)
- [perfluorooctane sulfonic acid co-treated with Cellulose] results in increased expression of SIAH1A mRNA (PMID 36331819)
- [perfluorooctane sulfonic acid co-treated with Cellulose] results in decreased expression of SIAH2 mRNA (PMID 36331819)
- [perfluorooctane sulfonic acid co-treated with Cellulose] results in decreased expression of SIDT2 mRNA (PMID 36331819)
- [perfluorooctane sulfonic acid co-treated with Cellulose] results in increased expression of SIGMAR1 mRNA (PMID 36331819)
- [perfluorooctane sulfonic acid co-treated with Inulin] results in increased expression of SIGMAR1 mRNA (PMID 36331819)
- [perfluorooctane sulfonic acid co-treated with Pectins] results in increased expression of SIGMAR1 mRNA (PMID 36331819)
- [perfluorooctane sulfonic acid co-treated with Cellulose] results in decreased expression of SIK1 mRNA (PMID 36331819)
- [perfluorooctane sulfonic acid co-treated with Inulin] results in decreased expression of SIK1 mRNA (PMID 36331819)
- [perfluorooctane sulfonic acid co-treated with Cellulose] results in decreased expression of SIK2 mRNA (PMID 36331819)
- [perfluorooctane sulfonic acid co-treated with Cellulose] results in decreased expression of SIK3 mRNA (PMID 36331819)
- [perfluorooctane sulfonic acid co-treated with Pectins] results in decreased expression of SIN3A mRNA (PMID 36331819)
- [perfluorooctane sulfonic acid co-treated with Cellulose] results in decreased expression of SIPA1L3 mRNA (PMID 36331819)
- [perfluorooctane sulfonic acid co-treated with Inulin] results in decreased expression of SIPA1L3 mRNA (PMID 36331819)
- [perfluorooctane sulfonic acid co-treated with Cellulose] results in increased expression of SIRPA mRNA (PMID 36331819)
- [perfluorooctane sulfonic acid co-treated with Cellulose] results in decreased expression of SIRT3 mRNA (PMID 36331819)
- [perfluorooctane sulfonic acid co-treated with Pectins] results in increased expression of SIRT4 mRNA (PMID 36331819)
- [perfluorooctane sulfonic acid co-treated with Cellulose] results in increased expression of SIRT5 mRNA (PMID 36331819)
- [perfluorooctane sulfonic acid co-treated with Cellulose] results in increased expression of SIVA1 mRNA (PMID 36331819)
- [perfluorooctane sulfonic acid co-treated with Inulin] results in increased expression of SIVA1 mRNA (PMID 36331819)
- [perfluorooctane sulfonic acid co-treated with Pectins] results in increased expression of SIVA1 mRNA (PMID 36331819)
- [perfluorooctane sulfonic acid co-treated with Cellulose] results in increased expression of SKA1 mRNA (PMID 36331819)
- [perfluorooctane sulfonic acid co-treated with Inulin] results in decreased expression of SKAP1 mRNA (PMID 36331819)
- [perfluorooctane sulfonic acid co-treated with Cellulose] results in decreased expression of SKI mRNA (PMID 36331819)
- [perfluorooctane sulfonic acid co-treated with Inulin] results in decreased expression of SKI mRNA (PMID 36331819)
- [perfluorooctane sulfonic acid co-treated with Pectins] results in decreased expression of SKI mRNA (PMID 36331819)
- [perfluorooctane sulfonic acid co-treated with Cellulose] results in decreased expression of SKIL mRNA (PMID 36331819)
- [perfluorooctane sulfonic acid co-treated with Pectins] results in decreased expression of SKIL mRNA (PMID 36331819)
- [perfluorooctane sulfonic acid co-treated with Cellulose] results in decreased expression of SKIV2L mRNA (PMID 36331819)
- [perfluorooctane sulfonic acid co-treated with Pectins] results in decreased expression of SKIV2L mRNA (PMID 36331819)
- [perfluorooctane sulfonic acid co-treated with Cellulose] results in increased expression of SKP1 mRNA (PMID 36331819)
- [perfluorooctane sulfonic acid co-treated with Inulin] results in increased expression of SKP1 mRNA (PMID 36331819)
- [perfluorooctane sulfonic acid co-treated with Pectins] results in increased expression of SKP1 mRNA (PMID 36331819)
- [perfluorooctane sulfonic acid co-treated with Cellulose] results in decreased expression of SLC10A1 mRNA (PMID 36331819)
- [perfluorooctane sulfonic acid co-treated with Pectins] results in decreased expression of SLC10A1 mRNA (PMID 36331819)
- [perfluorooctane sulfonic acid co-treated with Cellulose] results in decreased expression of SLC10A2 mRNA (PMID 36331819)
- [perfluorooctane sulfonic acid co-treated with Inulin] results in decreased expression of SLC10A2 mRNA (PMID 36331819)
- [perfluorooctane sulfonic acid co-treated with Cellulose] results in decreased expression of SLC10A5 mRNA (PMID 36331819)
- [perfluorooctane sulfonic acid co-treated with Pectins] results in decreased expression of SLC10A5 mRNA (PMID 36331819)
- [perfluorooctane sulfonic acid co-treated with Cellulose] results in increased expression of SLC11A1 mRNA (PMID 36331819)
- [perfluorooctane sulfonic acid co-treated with Cellulose] results in decreased expression of SLC13A3 mRNA (PMID 36331819)
- [perfluorooctane sulfonic acid co-treated with Cellulose] results in increased expression of SLC15A2 mRNA (PMID 36331819)
- [perfluorooctane sulfonic acid co-treated with Cellulose] results in increased expression of SLC15A3 mRNA (PMID 36331819)
- [perfluorooctane sulfonic acid co-treated with Inulin] results in increased expression of SLC15A4 mRNA (PMID 36331819)
- [perfluorooctane sulfonic acid co-treated with Cellulose] results in decreased expression of SLC15A5 mRNA (PMID 36331819)
- [perfluorooctane sulfonic acid co-treated with Cellulose] results in decreased expression of SLC16A1 mRNA (PMID 36331819)
- [perfluorooctane sulfonic acid co-treated with Cellulose] results in decreased expression of SLC16A10 mRNA (PMID 36331819)
- [perfluorooctane sulfonic acid co-treated with Inulin] results in increased expression of SLC16A11 mRNA (PMID 36331819)
- [perfluorooctane sulfonic acid co-treated with Pectins] results in increased expression of SLC16A11 mRNA (PMID 36331819)
- [perfluorooctane sulfonic acid co-treated with Inulin] results in increased expression of SLC16A12 mRNA (PMID 36331819)
- [perfluorooctane sulfonic acid co-treated with Pectins] results in increased expression of SLC16A12 mRNA (PMID 36331819)
- [perfluorooctane sulfonic acid co-treated with Cellulose] results in decreased expression of SLC16A2 mRNA (PMID 36331819)
- [perfluorooctane sulfonic acid co-treated with Inulin] results in decreased expression of SLC16A2 mRNA (PMID 36331819)
- [perfluorooctane sulfonic acid co-treated with Pectins] results in decreased expression of SLC16A2 mRNA (PMID 36331819)
- [perfluorooctane sulfonic acid co-treated with Cellulose] results in increased expression of SLC16A7 mRNA (PMID 36331819)
- [perfluorooctane sulfonic acid co-treated with Inulin] results in increased expression of SLC16A7 mRNA (PMID 36331819)
- [perfluorooctane sulfonic acid co-treated with Pectins] results in increased expression of SLC16A7 mRNA (PMID 36331819)
- [perfluorooctane sulfonic acid co-treated with Cellulose] results in decreased expression of SLC17A1 mRNA (PMID 36331819)
- [perfluorooctane sulfonic acid co-treated with Cellulose] results in decreased expression of SLC17A2 mRNA (PMID 36331819)
- [perfluorooctane sulfonic acid co-treated with Pectins] results in decreased expression of SLC17A2 mRNA (PMID 36331819)
- [perfluorooctane sulfonic acid co-treated with Cellulose] results in decreased expression of SLC17A5 mRNA (PMID 36331819)
- [perfluorooctane sulfonic acid co-treated with Cellulose] results in decreased expression of SLC17A8 mRNA (PMID 36331819)
- [perfluorooctane sulfonic acid co-treated with Cellulose] results in increased expression of SLC18A1 mRNA (PMID 36331819)
- [perfluorooctane sulfonic acid co-treated with Inulin] results in increased expression of SLC18A1 mRNA (PMID 36331819)
- [perfluorooctane sulfonic acid co-treated with Pectins] results in increased expression of SLC18A1 mRNA (PMID 36331819)
- [perfluorooctane sulfonic acid co-treated with Cellulose] results in increased expression of SLC19A1 mRNA (PMID 36331819)
- [perfluorooctane sulfonic acid co-treated with Inulin] results in increased expression of SLC19A1 mRNA (PMID 36331819)
- [perfluorooctane sulfonic acid co-treated with Pectins] results in increased expression of SLC19A1 mRNA (PMID 36331819)
- [perfluorooctane sulfonic acid co-treated with Cellulose] results in decreased expression of SLC19A2 mRNA (PMID 36331819)
- [perfluorooctane sulfonic acid co-treated with Inulin] results in decreased expression of SLC19A2 mRNA (PMID 36331819)
- [perfluorooctane sulfonic acid co-treated with Pectins] results in decreased expression of SLC19A2 mRNA (PMID 36331819)
- [perfluorooctane sulfonic acid co-treated with Cellulose] results in increased expression of SLC1A1 mRNA (PMID 36331819)
- [perfluorooctane sulfonic acid co-treated with Cellulose] results in decreased expression of SLC1A2 mRNA (PMID 36331819)
- [perfluorooctane sulfonic acid co-treated with Pectins] results in decreased expression of SLC1A2 mRNA (PMID 36331819)
- [perfluorooctane sulfonic acid co-treated with Cellulose] results in increased expression of SLC1A4 mRNA (PMID 36331819)
- [perfluorooctane sulfonic acid co-treated with Cellulose] results in decreased expression of SLC22A1 mRNA (PMID 36331819)
- [perfluorooctane sulfonic acid co-treated with Cellulose] results in increased expression of SLC22A15 mRNA (PMID 36331819)
- [perfluorooctane sulfonic acid co-treated with Inulin] results in increased expression of SLC22A15 mRNA (PMID 36331819)
- [perfluorooctane sulfonic acid co-treated with Pectins] results in increased expression of SLC22A15 mRNA (PMID 36331819)
- [perfluorooctane sulfonic acid co-treated with Cellulose] results in increased expression of SLC22A18 mRNA (PMID 36331819)
- [perfluorooctane sulfonic acid co-treated with Inulin] results in increased expression of SLC22A18 mRNA (PMID 36331819)
- [perfluorooctane sulfonic acid co-treated with Pectins] results in increased expression of SLC22A18 mRNA (PMID 36331819)
- [perfluorooctane sulfonic acid co-treated with Cellulose] results in decreased expression of SLC22A23 mRNA (PMID 36331819)
- [perfluorooctane sulfonic acid co-treated with Pectins] results in decreased expression of SLC22A23 mRNA (PMID 36331819)
- [perfluorooctane sulfonic acid co-treated with Cellulose] results in increased expression of SLC22A27 mRNA (PMID 36331819)
- [perfluorooctane sulfonic acid co-treated with Cellulose] results in decreased expression of SLC22A28 mRNA (PMID 36331819)
- [perfluorooctane sulfonic acid co-treated with Cellulose] results in decreased expression of SLC22A30 mRNA (PMID 36331819)
- [perfluorooctane sulfonic acid co-treated with Inulin] results in increased expression of SLC22A5 mRNA (PMID 36331819)
- [perfluorooctane sulfonic acid co-treated with Cellulose] results in decreased expression of SLC22A7 mRNA (PMID 36331819)
- [perfluorooctane sulfonic acid co-treated with Inulin] results in decreased expression of SLC22A7 mRNA (PMID 36331819)
- [perfluorooctane sulfonic acid co-treated with Pectins] results in decreased expression of SLC22A7 mRNA (PMID 36331819)
- [perfluorooctane sulfonic acid co-treated with Inulin] results in increased expression of SLC23A1 mRNA (PMID 36331819)
- [perfluorooctane sulfonic acid co-treated with Cellulose] results in increased expression of SLC25A10 mRNA (PMID 36331819)
- [perfluorooctane sulfonic acid co-treated with Inulin] results in increased expression of SLC25A10 mRNA (PMID 36331819)
- [perfluorooctane sulfonic acid co-treated with Pectins] results in increased expression of SLC25A10 mRNA (PMID 36331819)
- [perfluorooctane sulfonic acid co-treated with Cellulose] results in increased expression of SLC25A11 mRNA (PMID 36331819)
- [perfluorooctane sulfonic acid co-treated with Cellulose] results in decreased expression of SLC25A12 mRNA (PMID 36331819)
- [perfluorooctane sulfonic acid co-treated with Inulin] results in decreased expression of SLC25A12 mRNA (PMID 36331819)
- [perfluorooctane sulfonic acid co-treated with Pectins] results in decreased expression of SLC25A12 mRNA (PMID 36331819)
- [perfluorooctane sulfonic acid co-treated with Cellulose] results in decreased expression of SLC25A13 mRNA (PMID 36331819)
- [perfluorooctane sulfonic acid co-treated with Pectins] results in decreased expression of SLC25A14 mRNA (PMID 36331819)
- [perfluorooctane sulfonic acid co-treated with Cellulose] results in decreased expression of SLC25A15 mRNA (PMID 36331819)
- [perfluorooctane sulfonic acid co-treated with Inulin] results in decreased expression of SLC25A15 mRNA (PMID 36331819)
- [perfluorooctane sulfonic acid co-treated with Pectins] results in decreased expression of SLC25A15 mRNA (PMID 36331819)
- [perfluorooctane sulfonic acid co-treated with Cellulose] results in decreased expression of SLC25A16 mRNA (PMID 36331819)
- [perfluorooctane sulfonic acid co-treated with Inulin] results in increased expression of SLC25A17 mRNA (PMID 36331819)
- [perfluorooctane sulfonic acid co-treated with Inulin] results in increased expression of SLC25A20 mRNA (PMID 36331819)
- [perfluorooctane sulfonic acid co-treated with Cellulose] results in decreased expression of SLC25A22 mRNA (PMID 36331819)
- [perfluorooctane sulfonic acid co-treated with Inulin] results in decreased expression of SLC25A22 mRNA (PMID 36331819)
- [perfluorooctane sulfonic acid co-treated with Pectins] results in decreased expression of SLC25A22 mRNA (PMID 36331819)
- [perfluorooctane sulfonic acid co-treated with Cellulose] results in decreased expression of SLC25A25 mRNA (PMID 36331819)
- [perfluorooctane sulfonic acid co-treated with Inulin] results in decreased expression of SLC25A25 mRNA (PMID 36331819)
- [perfluorooctane sulfonic acid co-treated with Pectins] results in decreased expression of SLC25A25 mRNA (PMID 36331819)
- [perfluorooctane sulfonic acid co-treated with Cellulose] results in increased expression of SLC25A26 mRNA (PMID 36331819)
- [perfluorooctane sulfonic acid co-treated with Pectins] results in increased expression of SLC25A26 mRNA (PMID 36331819)
- [perfluorooctane sulfonic acid co-treated with Cellulose] results in decreased expression of SLC25A30 mRNA (PMID 36331819)
- [perfluorooctane sulfonic acid co-treated with Inulin] results in decreased expression of SLC25A30 mRNA (PMID 36331819)
- [perfluorooctane sulfonic acid co-treated with Pectins] results in decreased expression of SLC25A30 mRNA (PMID 36331819)
- [perfluorooctane sulfonic acid co-treated with Inulin] results in decreased expression of SLC25A32 mRNA (PMID 36331819)
- [perfluorooctane sulfonic acid co-treated with Inulin] results in decreased expression of SLC25A36 mRNA (PMID 36331819)
- [perfluorooctane sulfonic acid co-treated with Cellulose] results in increased expression of SLC25A37 mRNA (PMID 36331819)
- [perfluorooctane sulfonic acid co-treated with Inulin] results in increased expression of SLC25A37 mRNA (PMID 36331819)
- [perfluorooctane sulfonic acid co-treated with Pectins] results in increased expression of SLC25A37 mRNA (PMID 36331819)
- [perfluorooctane sulfonic acid co-treated with Cellulose] results in increased expression of SLC25A39 mRNA (PMID 36331819)
- [perfluorooctane sulfonic acid co-treated with Pectins] results in increased expression of SLC25A40 mRNA (PMID 36331819)
- [perfluorooctane sulfonic acid co-treated with Cellulose] results in decreased expression of SLC25A42 mRNA (PMID 36331819)
- [perfluorooctane sulfonic acid co-treated with Pectins] results in decreased expression of SLC25A42 mRNA (PMID 36331819)
- [perfluorooctane sulfonic acid co-treated with Cellulose] results in decreased expression of SLC25A44 mRNA (PMID 36331819)
- [perfluorooctane sulfonic acid co-treated with Pectins] results in decreased expression of SLC25A44 mRNA (PMID 36331819)
- [perfluorooctane sulfonic acid co-treated with Cellulose] results in decreased expression of SLC25A45 mRNA (PMID 36331819)
- [perfluorooctane sulfonic acid co-treated with Inulin] results in decreased expression of SLC25A45 mRNA (PMID 36331819)
- [perfluorooctane sulfonic acid co-treated with Pectins] results in decreased expression of SLC25A45 mRNA (PMID 36331819)
- [perfluorooctane sulfonic acid co-treated with Cellulose] results in decreased expression of SLC25A47 mRNA (PMID 36331819)
- [perfluorooctane sulfonic acid co-treated with Inulin] results in decreased expression of SLC25A47 mRNA (PMID 36331819)
- [perfluorooctane sulfonic acid co-treated with Pectins] results in decreased expression of SLC25A47 mRNA (PMID 36331819)
- [perfluorooctane sulfonic acid co-treated with Cellulose] results in increased expression of SLC25A5 mRNA (PMID 36331819)
- [perfluorooctane sulfonic acid co-treated with Inulin] results in increased expression of SLC25A5 mRNA (PMID 36331819)
- [perfluorooctane sulfonic acid co-treated with Pectins] results in increased expression of SLC25A5 mRNA (PMID 36331819)
- [perfluorooctane sulfonic acid co-treated with Cellulose] results in decreased expression of SLC26A1 mRNA (PMID 36331819)
- [perfluorooctane sulfonic acid co-treated with Inulin] results in decreased expression of SLC26A1 mRNA (PMID 36331819)
- [perfluorooctane sulfonic acid co-treated with Pectins] results in decreased expression of SLC26A1 mRNA (PMID 36331819)
- [perfluorooctane sulfonic acid co-treated with Pectins] results in decreased expression of SLC26A10 mRNA (PMID 36331819)
- [perfluorooctane sulfonic acid co-treated with Pectins] results in increased expression of SLC26A2 mRNA (PMID 36331819)
- [Dietary Fats co-treated with perfluorooctane sulfonic acid] results in increased expression of SLC27A1 mRNA (PMID 32979393, 33483757)
- [perfluorooctane sulfonic acid co-treated with Cellulose] results in increased expression of SLC27A1 mRNA (PMID 36331819)
- [perfluorooctane sulfonic acid co-treated with Dietary Fats co-treated with Dietary Carbohydrates] results in increased expression of SLC27A1 mRNA (PMID 32991729)
- [perfluorooctane sulfonic acid co-treated with Inulin] results in increased expression of SLC27A1 mRNA (PMID 36331819)
- [perfluorooctane sulfonic acid co-treated with Pectins] results in increased expression of SLC27A1 mRNA (PMID 36331819)
- [Dietary Fats co-treated with perfluorooctane sulfonic acid] results in increased expression of SLC27A2 mRNA (PMID 32979393)
- perfluorooctane sulfonic acid promotes the reaction [Dietary Fats results in increased expression of SLC27A2 protein] (PMID 32979393)
- [perfluorooctane sulfonic acid co-treated with Cellulose] results in increased expression of SLC27A4 mRNA (PMID 36331819)
- [perfluorooctane sulfonic acid co-treated with Inulin] results in increased expression of SLC27A4 mRNA (PMID 36331819)
- [perfluorooctane sulfonic acid co-treated with Cellulose] results in decreased expression of SLC27A5 mRNA (PMID 36331819)
- [perfluorooctane sulfonic acid co-treated with Cellulose] results in increased expression of SLC28A1 mRNA (PMID 36331819)
- [perfluorooctane sulfonic acid co-treated with Inulin] results in increased expression of SLC28A1 mRNA (PMID 36331819)
- [perfluorooctane sulfonic acid co-treated with Pectins] results in increased expression of SLC28A1 mRNA (PMID 36331819)
- [perfluorooctane sulfonic acid co-treated with Cellulose] results in decreased expression of SLC29A1 mRNA (PMID 36331819)
- [perfluorooctane sulfonic acid co-treated with Pectins] results in increased expression of SLC2A13 mRNA (PMID 36331819)
- [perfluorooctane sulfonic acid co-treated with Cellulose] results in decreased expression of SLC2A2 mRNA (PMID 36331819)
- [Dietary Fats co-treated with perfluorooctane sulfonic acid] results in increased expression of SLC2A5 mRNA (PMID 33483757)
- [perfluorooctane sulfonic acid co-treated with Cellulose] results in decreased expression of SLC2A8 mRNA (PMID 36331819)
- [perfluorooctane sulfonic acid co-treated with Pectins] results in decreased expression of SLC2A8 mRNA (PMID 36331819)
- [perfluorooctane sulfonic acid co-treated with Cellulose] results in increased expression of SLC2A9 mRNA (PMID 36331819)
- [perfluorooctane sulfonic acid co-treated with Cellulose] results in decreased expression of SLC30A10 mRNA (PMID 36331819)
- [perfluorooctane sulfonic acid co-treated with Pectins] results in decreased expression of SLC30A10 mRNA (PMID 36331819)
- [perfluorooctane sulfonic acid co-treated with Cellulose] results in decreased expression of SLC30A3 mRNA (PMID 36331819)
- [perfluorooctane sulfonic acid co-treated with Pectins] results in decreased expression of SLC30A3 mRNA (PMID 36331819)
- [perfluorooctane sulfonic acid co-treated with Cellulose] results in decreased expression of SLC30A5 mRNA (PMID 36331819)
- [perfluorooctane sulfonic acid co-treated with Pectins] results in decreased expression of SLC30A7 mRNA (PMID 36331819)
- [perfluorooctane sulfonic acid co-treated with Cellulose] results in decreased expression of SLC31A1 mRNA (PMID 36331819)
- [perfluorooctane sulfonic acid co-treated with Pectins] results in decreased expression of SLC31A1 mRNA (PMID 36331819)
- [perfluorooctane sulfonic acid co-treated with Cellulose] results in decreased expression of SLC35A3 mRNA (PMID 36331819)
- [perfluorooctane sulfonic acid co-treated with Cellulose] results in increased expression of SLC35A4 mRNA (PMID 36331819)
- [perfluorooctane sulfonic acid co-treated with Cellulose] results in increased expression of SLC35A5 mRNA (PMID 36331819)
- [perfluorooctane sulfonic acid co-treated with Pectins] results in increased expression of SLC35A5 mRNA (PMID 36331819)
- [perfluorooctane sulfonic acid co-treated with Cellulose] results in decreased expression of SLC35B2 mRNA (PMID 36331819)
- [perfluorooctane sulfonic acid co-treated with Cellulose] results in increased expression of SLC35B3 mRNA (PMID 36331819)
- [perfluorooctane sulfonic acid co-treated with Inulin] results in increased expression of SLC35B3 mRNA (PMID 36331819)
- [perfluorooctane sulfonic acid co-treated with Cellulose] results in decreased expression of SLC35B4 mRNA (PMID 36331819)
- [perfluorooctane sulfonic acid co-treated with Pectins] results in decreased expression of SLC35B4 mRNA (PMID 36331819)
- [perfluorooctane sulfonic acid co-treated with Inulin] results in decreased expression of SLC35C1 mRNA (PMID 36331819)
- [perfluorooctane sulfonic acid co-treated with Cellulose] results in increased expression of SLC35C2 mRNA (PMID 36331819)
